Organism: Vibrionales
Source: RegPrecise 3
Regulator type: Transcription factor
Regulation mode: activator
Genomes: Vibrio parahaemolyticus RIMD 2210633 (6 genes); Vibrio fischeri ES114 (6 genes); Vibrio harveyi ATCC BAA-1116 (2 genes)
Most common sites: GGTATTGTGGTTTCCCACAATAAT, ATTATTGTGGGAAACCACAATACC, ATTATTGTGGTTTACCACAATAGT, ACTATTGTGGTAAACCACAATAAT, ATTATTGTGGGAAACCACAATATC, GATATTGTGGTTTCCCACAATAAT

Regulated gene orthologs, most conserved first:
- phsR (Thiosulfate reduction response regulator protein PhsR, LuxR family): 3 of 3 genomes (VP1202, VF_A0103, VIBHAR_02672)
- sirA (Predicted sulfide reductase, catalytic and NADH- and FAD-binding subunit): 3 of 3 genomes (VP1200, VF_A0101, VIBHAR_02674)
- phsS (Thiosulfate reduction sensor protein PhsS): 2 of 3 genomes (VP1201, VF_A0102)
- sirC (Predicted sulfide reductase, anchor subunit): 2 of 3 genomes (VP1199, VF_A0100)
- sirB (Predicted sulfide reductase, FeS cluster subunit): 2 of 3 genomes (VP1198, VF_A0099)
- yceA (Predicted thiosulfate sulfurtransferase): 2 of 3 genomes (VP1197, VF_A0098)

Regulog: PhsR - Vibrionales
Biological process: Thiosulfate reduction
Effector: Thiosulfate
Regulator family: LuxR
